Regulon: CcpA regulon
Species: Lactococcus lactis subsp. cremoris MG1363
Database: CollecTF
Regulator gene: Q9CF33

Activated targets (45):
- llmg_1099: site AGTAACCGTTTACA at NC_009004.1:1060274-1060287, Consensus search, DNA-array expression analysis, PMID 17028270
- llmg_1127: site AGAAATCGCTAACA at NC_009004.1:1089041-1089054, Consensus search, DNA-array expression analysis, PMID 17028270
- llmg_1734: site TGTAACAGTTTACA at NC_009004.1:1713778-1713791, Consensus search, DNA-array expression analysis, PMID 17028270
- llmg_1915: site TGAAAGAGCATACA at NC_009004.1:1895597-1895610, Consensus search, DNA-array expression analysis, PMID 17028270
- llmg_1916: site TGACAGAGTTTTCA at NC_009004.1:1896653-1896666, Consensus search, DNA-array expression analysis, PMID 17028270
- llmg_2289: site TTAAAACGTTTGAA at NC_009004.1:2243521-2243534, Consensus search, DNA-array expression analysis, PMID 17028270
- llmg_2288: site ATAAAACGCATACA at NC_009004.1:2242414-2242427, Consensus search, DNA-array expression analysis, PMID 17028270
- llmg_1048: site TGTAAGAGATATCT at NC_009004.1:1012046-1012059, Consensus search, DNA-array expression analysis, PMID 17028270
- llmg_2312: site TGAAAACTTTTACA at NC_009004.1:2263385-2263398, Consensus search, DNA-array expression analysis, PMID 17028270
- llmg_2313: site TGTAAACGATTCCA at NC_009004.1:2264670-2264683, Consensus search, DNA-array expression analysis, PMID 17028270
- llmg_2467: site TGTAAGCGCAAGCA at NC_009004.1:2425586-2425599, Consensus search, DNA-array expression analysis, PMID 17028270
- llmg_0975: site TGTAATGGATTTCA at NC_009004.1:938160-938173, Consensus search, DNA-array expression analysis, PMID 17028270
- llmg_2155: site TGAAAGTGATAACA at NC_009004.1:2116564-2116577, Consensus search, DNA-array expression analysis, PMID 17028270
- llmg_0022: site TGGTAGCGGTTATA at NC_009004.1:26443-26456, Consensus search, DNA-array expression analysis, PMID 17028270
- llmg_0025: site TGTAAAAGCTTACA at NC_009004.1:30850-30863, Consensus search, DNA-array expression analysis, PMID 17028270
- llmg_0158: site TGAAAACCTTTGCA at NC_009004.1:150493-150506, Consensus search, DNA-array expression analysis, PMID 17028270
- llmg_0437: site TGAAAACGTTATAA at NC_009004.1:428328-428341, Consensus search, DNA-array expression analysis, PMID 17028270
- llmg_0440: site AGAAACCGCTTTCT at NC_009004.1:430168-430181, Consensus search, DNA-array expression analysis, PMID 17028270
- llmg_0453: site TGAAAACGTTTTTA at NC_009004.1:446866-446879, Consensus search, DNA-array expression analysis, PMID 17028270
- llmg_0739: site ATAAACCGTTTTCA at NC_009004.1:722209-722222, Consensus search, DNA-array expression analysis, PMID 17028270
- llmg_0751: site TGAAATCGCTATCA at NC_009004.1:738259-738272, Consensus search, DNA-array expression analysis, PMID 17028270
- llmg_1468: site ATAAAGCGTTTACA at NC_009004.1:1444529-1444542, Consensus search, DNA-array expression analysis, PMID 17028270
- llmg_1789: site TGAAAGCGAATAAA at NC_009004.1:1769739-1769752, Consensus search, DNA-array expression analysis, PMID 17028270
- llmg_2199: site AGTTAGCGCTTACA at NC_009004.1:2165065-2165078, Consensus search, DNA-array expression analysis, PMID 17028270
- llmg_2235: site TATCAGCGTTAACA at NC_009004.1:2198280-2198293, Consensus search, DNA-array expression analysis, PMID 17028270
- llmg_2237: site TGCCATCGTATTCA at NC_009004.1:2200598-2200611, Consensus search, DNA-array expression analysis, PMID 17028270
- llmg_2431: site TGAAAACGCTTTTT at NC_009004.1:2381722-2381735, Consensus search, DNA-array expression analysis, PMID 17028270
- llmg_1724: site AGAAAATGTTTTCA at NC_009004.1:1701648-1701661, Consensus search, DNA-array expression analysis, PMID 17028270
- llmg_1068: site AAAAAGCGTATTCA at NC_009004.1:1028646-1028659, Consensus search, DNA-array expression analysis, PMID 17028270
- llmg_2320: site TTAATACGATTACA at NC_009004.1:2275631-2275644, Consensus search, DNA-array expression analysis, PMID 17028270
- llmg_0312: site TGTAAAGGCTTAAA at NC_009004.1:297968-297981, Consensus search, DNA-array expression analysis, PMID 17028270
- llmg_1551: site TAAATACGCTTTCA at NC_009004.1:1523567-1523580, Consensus search, DNA-array expression analysis, PMID 17028270
- llmg_0185: site TGAATACGAATACA at NC_009004.1:173530-173543, Consensus search, DNA-array expression analysis, PMID 17028270
- llmg_0541: site TGTAAGCGTTGATA at NC_009004.1:540012-540025, Consensus search, DNA-array expression analysis, PMID 17028270
- llmg_0761: site TTTAAGCGTTCACA at NC_009004.1:751170-751183, Consensus search, DNA-array expression analysis, PMID 17028270
- llmg_0995: site TGATATCGATAACA at NC_009004.1:960373-960386, Consensus search, DNA-array expression analysis, PMID 17028270
- llmg_1920: site TTTAAACGTTTACC at NC_009004.1:1900620-1900633, Consensus search, DNA-array expression analysis, PMID 17028270
- llmg_1991: site AGAATGCGTTTACA at NC_009004.1:1979095-1979108, Consensus search, DNA-array expression analysis, PMID 17028270
- llmg_0430: site TGTAATCGGTTACA at NC_009004.1:420923-420936, Consensus search, DNA-array expression analysis, PMID 17028270
- llmg_0183: site TGAAAGTGCTTGCA at NC_009004.1:172512-172525, Consensus search, DNA-array expression analysis, PMID 17028270
- llmg_0311: site TGATAACGCTGACA at NC_009004.1:297784-297797, Consensus search, DNA-array expression analysis, PMID 17028270
- llmg_1090: site AGAAAGCGTTTTAT at NC_009004.1:1050253-1050266, Consensus search, DNA-array expression analysis, PMID 17028270
- llmg_2131: site TGTATGCGTTTTAA at NC_009004.1:2101494-2101507, Consensus search, DNA-array expression analysis, PMID 17028270
- llmg_2211: site AGAAAGGGTTTTCT at NC_009004.1:2175251-2175264, Consensus search, DNA-array expression analysis, PMID 17028270
- llmg_2286: site AGAAAGCGCTATAA at NC_009004.1:2241106-2241119, Consensus search, DNA-array expression analysis, PMID 17028270

Repressed targets (16):
- llmg_0775: site TGTAAACCTTTTCA at NC_009004.1:764212-764225, Beta-gal reporter assay, Consensus search, DNA-array expression analysis, EMSA, PMID 17028270
- llmg_1864: site AGTAACCGGTATTA at NC_009004.1:1845408-1845421, Consensus search, DNA-array expression analysis, PMID 17028270
- llmg_2432: site ATAAAGCGATTTCT at NC_009004.1:2382931-2382944, Consensus search, DNA-array expression analysis, PMID 17028270
- llmg_0774: site TGTAAACCTTTTCA at NC_009004.1:764212-764225, Consensus search, DNA-array expression analysis, PMID 17028270
- llmg_1030: site TGAAATCATTAGCA at NC_009004.1:994997-995010, Consensus search, DNA-array expression analysis, PMID 17028270
- llmg_0762: site TGTGAACGCTTAAA at NC_009004.1:751170-751183, Consensus search, DNA-array expression analysis, PMID 17028270
- llmg_0957: site AGTAATCGTTATCT at NC_009004.1:923493-923506, Consensus search, DNA-array expression analysis, PMID 17028270
- llmg_1569: site TGAAAAAGGTAACA at NC_009004.1:1543917-1543930, Consensus search, DNA-array expression analysis, PMID 17028270
- llmg_2448: site AATAAGCGCTTACA at NC_009004.1:2402024-2402037, Consensus search, DNA-array expression analysis, PMID 17028270
- llmg_1570: site TGAAAAAGGTAACA at NC_009004.1:1543917-1543930, Consensus search, DNA-array expression analysis, PMID 17028270
- llmg_1222: site TGTAAGTATTTTCA at NC_009004.1:1189436-1189449, Consensus search, DNA-array expression analysis, PMID 17028270
- llmg_0956: site GGTAATCGTTTACT at NC_009004.1:923613-923626, Consensus search, DNA-array expression analysis, PMID 17028270
- llmg_2218: site TGAAAGCGCAAACA at NC_009004.1:2183502-2183515, Consensus search, DNA-array expression analysis, PMID 17028270
- llmg_0638: site TGAAAGCGTTAAGA at NC_009004.1:634209-634222, Consensus search, DNA-array expression analysis, PMID 17028270
- llmg_0194: site TGAAATCGTTCACA at NC_009004.1:182573-182586, Consensus search, DNA-array expression analysis, PMID 17028270
- llmg_1750: site GGCAAACGTTATCA at NC_009004.1:1732276-1732289, Consensus search, DNA-array expression analysis, PMID 17028270
